(Z)-butanethial-S-oxide biosynthesis

Organisms with evidence: not recorded in this copy
Source: MetaCyc

Identifier: PWY-6900
Synonyms: nectroscordum lachrymator biosynthesis
Pathway class: Sulfur-Containing Secondary Compound Biosynthesis
Expected taxonomic range: Allioideae
Expected taxonomic range: Allioideae

Steps:
1. homoisoalliin => (E)-1-butenesulfenate + 2-aminoprop-2-enoate (EC 4.4.1.4; RXN-12632)
   enzyme: alliinase, gene not recorded
2. (E)-1-butenesulfenate => (Z)-butanethial S-oxide (EC 5.3.99.12; RXN-12633)
   enzyme: lachrymatory factor synthase, gene not recorded
